Major pathways of alpha-synuclein clearance in PD
Dysfunction of Cellular Proteostasis in Parkinson’s Disease. Šárka Lehtonen, et al. Front Neurosci. 2019;13:457. PMC6524622, F1

Major pathways of alpha-synuclein clearance in PD. (A) In the ubiquitin-proteosome pathway, mα-SYN is tagged with ubiquitin molecules and transferred to the proteosome complex for ATP dependant degradation. (B) In the autophagy-lysosomal pathway (ALP), three different pathways have been described: microautophagy (microAφ), macroautophagy (macroAφ) and chaperone-mediated autophagy (CMA). While evidence linking microAφ and mα-SYN is still missing, in macroAφ, mα-SYN is sequestered by a double membrane-organelles called autophagosomes before fusion with lysosome. In CMA, mα-SYN bind to protein chaperones, which help to target them directly to the lysosome for enzymatic degradation.
